One subsystem of Casini2022 - Methanothermobacter marburgensis Marburg (BioModels MODEL2211290003), a genome-scale metabolic model of Methanothermobacter marburgensis str. Marburg: 2 reactions and 1 gene.

1. EgsA: Glycerol-1-phosphate dehydrogenase (NADH), EC 1.1.1.261
   Glycerone phosphate, Dihydroxyacetone phosphate + Intracellular proton, H+_c + NADH → NAD+ + glycerol 1-phosphate, Glycerol-3-phosphate  (cytosol)
   Genes: ISG34_04895
   KEGG R05679

2. EgsA: Glycerol-1-phosphate dehydrogenase (NADPH), EC 1.1.1.261
   Glycerone phosphate, Dihydroxyacetone phosphate + Intracellular proton, H+_c + NADPH → NADP+, coenzyme II + glycerol 1-phosphate, Glycerol-3-phosphate  (cytosol)
   Genes: ISG34_04895
   KEGG R05680

Subsystem: Glycerol-1-Phosphate Biosynthesis, Lipid Biosynthesis